CXXC4: pathway-derived functional interactions
Reactome functional interaction network. Organism: Homo sapiens.

- CXXC4 is functionally linked, without direction, to [same complex, shared input] DVL2, DVL3.